CAFFEATE (cpd22503) in ModelSEED biochemistry

formula C9H7O4, charge -1, mass 180.0; SMILES O=C([O-])C=Cc1ccc(O)c(O)c1; InChIKey QAIPRVGONGVQAS-UHFFFAOYSA-M

Synonyms: 3-(3,4-dihydroxyphenyl)prop-2-enoate; caffeic acid

MetaCyc CAFFEATE

Formed in:
- H2O + Chlorogenate => H+ + Quinate + CAFFEATE (rxn19301, EC 3.1.1.42)
Consumed in:
- CAFFEATE => 3,4,6-trihydroxy-cis-cinnamate (rxn28421)
- CAFFEATE => caffeoylshikimate (rxn28467)
- CAFFEATE <=> 2'-Hydroxy caffeic acid + Demethylated-methyl-acceptors (rxn28468)